SynGO synapse annotation of Mmp9
Organism: Rattus norvegicus
Type: Gene Ontology causal activity model
Rationale: Immunogold-electronmicroscopy shows goldparticles within dendritic spines and in the synaptic cleft (ticket #4931) (Fig. 2Q-V). "Within MMP-9 - immunoreactive spines, immunogold particles were present mainly in the spine head, frequently being located adjacent to, or within, postsynaptic densities (PSD) of axospinous (excitatory) synapses (Fig. 2, Q, R, T, and U)." Fig. 3L,M shows massively enhanced MMP9 immunoreativity in spines 72hrs after treatment with kainate.. Experimental description: "Postembedding procedure was performed according to ... In brief, normal Wistar rats were perfused..." (p.1033) M&M: "The immunoreactions consisted of sequential incubations with a rabbit anti - MMP-9 antibody (Torrey Pines Biolabs, Inc.) diluted at 1:50, followed by species-specifi c goat secondary antibodies coupled to 10-nm gold particles (GE Healthcare)"
Gene products: Mmp9

Annotated activities:
1. activity of Mmp9 [PMID 18332222]
   occurs in: postsynaptic density, intracellular component (part of glutamatergic synapse (part of hippocampal formation)) [PMID 18332222]